E3 ubiquitin-protein ligase HECTD3
KEGG ortholog K12233
Symbol: HECTD3
EC: 2.3.2.26

[Genes in model organisms]
Homo sapiens (human): HECTD3
Mus musculus (house mouse): Hectd3
Rattus norvegicus (rat): Hectd3
